Pathway figure: Schematic view of PPARG activation in VSMCs
Paper: PPARs and the Cardiovascular System. Milton Hamblin, et al. Antioxid Redox Signal. 2009 Jun;11(6):1415-1452. PMC2737093, F6
Possible Homo sapiens genes, matched automatically to the figure's text: EGR1, SMAD2, SMAD3, MMP24

Caption: Schematic view of PPARγ activation in VSMCs. In VSMCs, TZDs attenuate growth factor–induced (e.g., AngII) cell migration, proliferation, and fibrosis in either a PPARγ-dependent or -independent manner by interfering with growth factor–stimulated signaling pathways. PPARγ activation exerts antiinflammatory roles by inhibiting the NF-κB pathway; PPARγ activation promotes apoptosis via inducing IRF-1 or GADD45 expression.
